Dnr regulon
Shewanella denitrificans OS217, RegPrecise 3

Biological process: Denitrification
Effector: Nitric oxide
Regulator family: CRP
Regulator locus tag: Sden_3444
Regulog: Dnr - Shewanellaceae
Regulator type: Transcription factor
Regulation mode: activator
Size: 10 genes in 2 operons
Method: comparative genomics reconstruction; positions are relative to the first gene's start codon

Regulated operons:
- nosR-nosZ-nosD-nosF-nosY-nosL. Site: TATTGATCTAAGTCACTA at -85 (score 5.2). Genes: nosR (Sden_2220): Nitrous oxide reductase maturation protein NosR; nosZ (Sden_2219): Nitrous-oxide reductase (EC 1.7.99.6); nosD (Sden_2218): Nitrous oxide reductase maturation protein NosD; nosF (Sden_2217): Nitrous oxide reductase maturation protein NosF (ATPase); nosY (Sden_2216): Nitrous oxide reductase maturation transmembrane protein NosY; nosL (Sden_2215): Nitrous oxide reductase maturation protein, outer-membrane lipoprotein NosL.
- nirK-Sden_3481-sco-cox. Site: ACTTGATCTAGGTCAATT at -121 (score 6.1). Genes: nirK (Sden_3482): Copper-containing nitrite reductase (EC 1.7.2.1); Sden_3481: hypothetical protein; sco (Sden_3480): Putative copper metallochaperone, Sco1/SenC/PrrC family; cox (Sden_3479): Copper metallochaperone, bacterial analog of Cox17 protein.
